A 81988
Mus musculus, Comparative Toxicogenomics Database, MeSH C081174

Interactions in context:
- BDKRB2 affects the susceptibility to A 81988 (PMID 10614985)
